RHEA:67260: (E)-hept-2-enal + NAD(+) + H2O = (E)-hept-2-enoate + NADH + 2 H(+)

Left side:
- (E)-hept-2-enal: CHEBI:143912; formula C7H12O, charge 0; SMILES CCCC/C=C/C=O
- NAD(+) [NAD(1−)]: CHEBI:57540; formula C21H26N7O14P2, charge -1; SMILES NC(=O)c1ccc[n+]([C@@H]2O[C@H](COP(=O)([O-])OP(=O)([O-])OC[C@H]3O[C@@H](n4cnc5c(N)ncnc54)[C@H](O)[C@@H]3O)[C@@H](O)[C@H]2O)c1
- H2O [water]: CHEBI:15377; formula H2O, charge 0; SMILES O
Right side:
- (E)-hept-2-enoate: CHEBI:143913; formula C7H11O2, charge -1; SMILES CCCC/C=C/C(=O)[O-]
- NADH [NADH(2−)]: CHEBI:57945; formula C21H27N7O14P2, charge -2; SMILES NC(=O)C1=CN([C@@H]2O[C@H](COP(=O)([O-])OP(=O)([O-])OC[C@H]3O[C@@H](n4cnc5c(N)ncnc54)[C@H](O)[C@@H]3O)[C@@H](O)[C@H]2O)C=CC1
- 2 x H(+) [hydron]: CHEBI:15378; formula H, charge 1; SMILES [H+]
Reaction SMILES (left to right): CCCC/C=C/C=O.NC(=O)C1=CC=C[N+]([C@@H]2O[C@H](COP(=O)([O-])OP(=O)([O-])OC[C@H]3O[C@@H](N4C=NC5=C4N=CN=C5N)[C@H](O)[C@@H]3O)[C@@H](O)[C@H]2O)=C1.[H]O[H]>>CCCC/C=C/C(=O)[O-].NC(=O)C1=CN([C@@H]2O[C@H](COP(=O)([O-])OP(=O)([O-])OC[C@H]3O[C@@H](N4C=NC5=C4N=CN=C5N)[C@H](O)[C@@H]3O)[C@@H](O)[C@H]2O)C=CC1.[H+].[H+]
Status: approved, chemically balanced.
Gene Ontology function: GO:0052814 medium-chain fatty aldehyde dehydrogenase (NAD+) activity
Specific form of: a medium-chain fatty aldehyde + NAD(+) + H2O = a medium-chain fatty acid + NADH + 2 H(+) (RHEA:69763)

Literature: PMID:19296407
